Type: protein
Organism: Homo sapiens

Targets:
- [this protein] up-regulates Chromosome_segregation (phenotype) (indirect). PMID 21063390
- [this protein] up-regulates the activity of MAD2L2 by binding. PMID 21063390

Regulator: CHAMP1
Identifier: Q96JM3
Protein name: Chromosome alignment-maintaining phosphoprotein 1